Text mining of the figure suggests these Homo sapiens genes: BCR, TLR4, APC, MYD88, CD28, TIRAP, PLCG1, PDK1, TRAF6, TBK1, BCL10, MALT1, IRF3, IRF7, IL6, IFNG

Caption: Protein kinase C (PKC) involvement in cytoplasmic signal transduction pathways in the immune system. (a) Protein kinase Cε (PKC ε) is an important player in the Toll‐like receptor 4 (TLR4) signalling pathway during macrophage activation. Binding of lipopolysaccharide (LPS) to the TLR4 initiates the activation of two intracellular pathways: myeloid differentiation primary‐response protein 88 (MyD88)‐dependent and MyD88‐independent pathways. In the MyD88‐dependent pathway, Toll–interleukin (IL)‐1 receptor (TIR) domain‐containing adaptor (TIRAP) links MyD88 to the TLR4 receptor. PKC ε is then recruited to TLR4 via MyD88 and phosphorylated on serine 346/368. This phosphorylation leads to binding with 14‐3‐3β and the formation of a complex with TLR4, TIRAP, MyD88 and TNF receptor‐associated factor 6 (TRAF6) as well. In the MyD88‐independent pathway, TRIF‐related adaptor molecule (TRAM) is phosphorylated by PKC ε allowing TLR4 to link with TRIF. TRIF then recruits kinases such as transforming‐growth‐factor‐activated kinase 1 (TAK1) (through TRAF6), TANK‐binding kinase 1 (TBK1) and inhibitor of κB (IkB) kinase epsilon (IKK ε) for activation of nuclear factor κB (NF‐κB) and interferon regulatory factor (IRF)‐3/7 signalling pathways to produce inflammatory cytokines and Type I interferons. (b) In T cell receptor (TCR) signalling, activation occurs when an antigen is presented by the antigen‐presenting cell (APC) on the MHC is complexed with the TCR together with the binding of co‐stimulatory molecules CD28 and B7. This leads to the activation of calcium signalling pathways and mitogen‐activated protein kinase (MAPK) pathways through phospholipase Cγ (PLC γ), GCK‐like kinase (GLK) activation and 3‐phosphoinositide dependent protein kinase‐1 (PDK1) activation through phosphoinositide 3‐kinase (PI3K). Diacylglycerol (DAG) generated through PLC γ1 activation binds to protein kinase Cθ (PKC θ), which is also phosphorylated by PDK1 and GLK. Activation of PKC θ leads to the activation of NF‐κB signalling pathways. (c) B cells are activated upon antigen binding to the B cell receptor (BCR). Similar pathways to TCR are activated but the key PKC isoform involved is PKC β. In addition, calcium (Ca2+) generated from PLC γ1 activation also acts to activate protein kinase Cβ (PKC β). For both TCR and BCR signalling, the signalling pathways activated leads to the recruitment and activation of nuclear transcription factors [NF‐κB, activator protein 1 (AP1) and nuclear factor of activated T cells (NFAT)] to then produce cytokines.
Paper: Protein kinase C in the immune system: from signalling to chromatin regulation. Pek Siew Lim, et al. Immunology. 2015 Dec;146(4):508-522. PMC4693901, F2
Pathway figure: Protein kinase C (PKC) involvement in cytoplasmic signal transduction pathways in the immune system
